Pathway figure: Molecular Approaches to Thyroid Cancer Diagnosis
Paper: Molecular Approaches to Thyroid Cancer Diagnosis. Susan J. Hsiao, et al. Endocr Relat Cancer. ;21(5):T301-T313. PMC4160369, F2
Candidate Homo sapiens genes, from OCR of the figure and alias matching: TSHR, BRAF, PTEN, MTOR, TP53

Caption: The molecular pathogenesis of thyroid cancer involves dysregulation of the mitogen-activated protein kinase (MAPK), phosphatidylinositol-3 kinase (PI3K)/AKT, and the TSHR cAMP signaling pathways. The MAPK pathway is frequently activated in thyroid cancer through point mutations of the BRAF and RAS genes and RET/PTC and TRK rearrangements, and the PI3K pathway is frequently activated through point mutations of PIK3CA and mutation/deletion of PTEN.
